Curated chemical-gene interactions, Comparative Toxicogenomics Database
Organism: Homo sapiens

Effects on cell and tissue processes:
- the compound affects cellular response to toxic substance, in MCF-7 Cells (PMID 23494106)
- the compound affects cellular response to toxic substance, in Mouth Mucosa, Epithelial Cells, Cell Line, Tumor (PMID 23494106)
- the compound results in decreased response to estrogen, in Bone Marrow, Cell Line (PMID 23494106)

Compound: AM 694 (MeSH C568441)
